# (-)-Usnic acid
KEGG compound C10101
Also called: (S)-Usnic acid; (S)-Usnate

Properties
Formula: C18H16O7
Exact mass: 344.0896
Mol weight: 344.31

Reactions
(-)-Usnic acid + NADH + H+ <=> (6R)-2-Acetyl-6-(3-acetyl-2,4,6-trihydroxy-5-methylphenyl)-3-hydroxy-6-methyl-2,4-cyclohexadien-1-one + NAD+ (R07345, EC 1.1.1.199)

Classification
Lipids > PK  Polyketides > PK13 Aromatic polyketides > PK1306 Dibenzofurans, griseofulvins, dibenzopyrans and xanthones

Cross-references
CAS: 6159-66-6
PubChem: 12287
LIPIDMAPS: LMPK13060002
KNApSAcK: C00002413
NIKKAJI: J136.434K
